EC 2.3.1.185: tropine acyltransferase (BRENDA)
Reaction: an acyl-CoA + Tropine = CoA + an O-acyltropine
Class: Transferases > Acyltransferases > Transferring groups other than aminoacyl groups
Synonyms: acetyI-CoA:tropine acyltransferase, acetyl-CoA:tropine transferase, tropine:acyl-CoA transferase
KEGG pathways: Tropane, piperidine and pyridine alkaloid biosynthesis
MetaCyc pathways: superpathway of hyoscyamine (atropine) and scopolamine biosynthesis; tropane alkaloids biosynthesis

Boswell, H.D.; Dräger, B.; McLauchlan W.R.; Portsteffen, A.; Robins D.J.; Robins R.J.; Walton, N.J. Specificities of the enzymes of N-alkyltropane biosynthesis in Brugmansia and Datura (1999), Phytochemistry, 52, 871-878.
Organisms: Brugmansia x candida
Protein: Brugmansia aurea x Brugmansia versicolor
Substrates and products: acetyl-CoA + N-ethylnortropan-3-ol -> CoA + 8-ethyl-8-azabicyclo[3.2.1]oct-3-yl-acetate (16% of the activity with acetyl-CoA and tropine); acetyl-CoA + tropine -> CoA + O-acetyltropine; no activity with pseudotropine; tigloyl-CoA + N-ethylnortropan-3-ol -> CoA + 8-ethyl-8-azabicyclo[3.2.1]oct-3-yl (2E)-2-methylbut-2-enoate (76% of the activity with tigloyl-CoA and tropine); tigloyl-CoA + norpseudopelletierin-3-ol -> CoA + ? (5% of the activity with tigloyl-CoA and tropine); tigloyl-CoA + tropine -> CoA + O-tigloyltropine
Specific activity: 0.00075 µmol/min/mg (activity with tropine and acetyl-CoA); 0.001 µmol/min/mg (activity with tropine and tigloyl-CoA)
Source tissue: root (root culture)
Names used: tropine:acyl-CoA transferase

Li, R.; Reed, D.W.; Liu, E.; Nowak, J.; Pelcher, L.E.; Page, J.E.; Covello, P.S. Functional genomic analysis of alkaloid biosynthesis in Hyoscyamus niger reveals a cytochrome P450 involved in littorine rearrangement (2006), Chem. Biol., 13, 513-520.
Organisms: Hyoscyamus niger

Robins, R.J.; Bachmann, P.; Robinson, T.; Rhodes, M.J.; Yamada, Y. The formation of 3alpha- and 3beta-acetoxytropanes by Datura stramonium transformed root cultures involves two acetyl-CoA-dependent acyltransferases (1991), FEBS Lett., 292, 293-297.
Organisms: Datura stramonium
Protein: line D15/5
Substrates and products: acetyl-CoA + tropine -> CoA + O-acetyltropine
Activators (+): EDTA (activates); tetraethyl diphosphite (activates)
KM: 0.22 mM for acetyl-CoA; 0.24 mM for Tropine
Specific activity: 0.00002 µmol/min/mg
Source tissue: root
pH optimum: 9
pH range: 8-10 (pH 7.0: less than 10% of maximal activity, pH 8.0: about 90% of maximal activity, pH 10.0: about 80% of maximal activity)
Names used: acetyI-CoA:tropine acyltransferase

Robins, R.J.; Bachmann, P.; Peerless, A.C.J.; Rabot, S. Esterification reactions in the biosynthesis of tropane alkaloids in transformed root cultures (1994), Plant Cell Tissue Organ Cult., 38, 241-247.
Organisms: Brugmansia x candida, Datura inoxia, Datura stramonium, Datura stramonium cv. D15/5, Datura wrightii, Datura wrightii Dllll3
Protein: Brugmansia candida x Brugmansia aurea DB5 [Brugmansia x candida]
Substrates and products: acetyl-CoA + tropine -> CoA + O-acetyltropine [Datura inoxia, Datura stramonium, Brugmansia x candida, Datura wrightii, Datura stramonium cv. D15/5, Datura wrightii Dllll3]; phenylacetoyl-CoA + tropine -> CoA + O-phenylacetoyltropine [Datura inoxia, Datura stramonium, Brugmansia x candida, Datura wrightii, Datura stramonium cv. D15/5, Datura wrightii Dllll3]; tigloyl-CoA + tropine -> CoA + O-tigloyltropine [Datura inoxia, Datura stramonium, Brugmansia x candida, Datura wrightii, Datura stramonium cv. D15/5, Datura wrightii Dllll3]
Names used: acetyl-CoA:tropine transferase [Datura inoxia, Datura stramonium, Brugmansia x candida, Datura wrightii]